Complex: Met4p/Met28p/Met32p complex
Organism: Saccharomyces cerevisiae S288C
Source: CYC2008 curated catalogue

Subunits:
- MET28
- MET32
- MET4

Method: Two-hybrid,Reconstituted Complex
References: PMID 9799240